EC 1.5.3.18: L-saccharopine oxidase (BRENDA)
Class: Oxidoreductases > Acting on the CH-NH group of donors > With oxygen as acceptor
Synonyms: FAP2

Protein:
- Slafractonia leguminicola [Wickwire 1990]
- fap2 (Q9UTM9); Schizosaccharomyces pombe [Yoshida 2004]

Natural substrates and products:
- L-saccharopine + H2O + O2 -> L-2-aminoadipate 6-semialdehyde + L-glutamate + H2O2 (Fap2 may play a role in L-lysine metabolism when a large amount of L-saccharopine is accumulated); Schizosaccharomyces pombe [Yoshida 2004]
- L-saccharopine + H2O + O2 -> L-2-aminoadipate 6-semialdehyde + L-glutamate + H2O2 (the enzyme shunts saccharopine, a major lysine metabolite, into a secondary pathway of lysine metabolism leading to pipecolate and subsequently to slaframine and swainsonine); Slafractonia leguminicola [Wickwire 1990]

Substrates and products:
- no activity with L-pipecolate, sarcosine, L-proline, Nepsilon-fructosyl Nalpha-Z-lysine or fructosyl valine; Schizosaccharomyces pombe [Yoshida 2004]
- L-saccharopine + H2O + O2 -> L-2-aminoadipate 6-semialdehyde + L-glutamate + H2O2; Schizosaccharomyces pombe, Slafractonia leguminicola [Yoshida 2004, Wickwire 1990]

Cofactors:
- FAD (covalently linked to the protein molecule); Schizosaccharomyces pombe [Yoshida 2004]
- flavin (presence of a flavin prosthetic group); Slafractonia leguminicola [Wickwire 1990]

KM:
- 9.02 mM for L-saccharopine (pH 8.0, 30°C); Schizosaccharomyces pombe [Yoshida 2004]

Specific activity:
- 6.72 µmol/min/mg (pH 8.0, 30°C); Schizosaccharomyces pombe [Yoshida 2004]

Function:
- physiological function (involved in pipecolic acid biosynthesis); Slafractonia leguminicola [Wickwire 1990]

Source tissue:
- mycelium; Slafractonia leguminicola [Wickwire 1990]

Subunits:
- monomer (1 * 49000, SDS-PAGE); Schizosaccharomyces pombe [Yoshida 2004]
- monomer (1 * 52000, SDS-PAGE); Slafractonia leguminicola [Wickwire 1990]

Molecular weight:
- 45000 Da (gel filtration); Slafractonia leguminicola [Wickwire 1990]
- 49000 Da (1 * 49000, SDS-PAGE); Schizosaccharomyces pombe [Yoshida 2004]
- 52000 Da (1 * 52000, SDS-PAGE); Slafractonia leguminicola [Wickwire 1990]
- 56000 Da (gel filtration); Schizosaccharomyces pombe [Yoshida 2004]

pH optimum:
- 6; Slafractonia leguminicola [Wickwire 1990]

pH range:
- 5-7.5 (pH 5.0: about 45% of maximal activity at pH 5.0 and pH 7.5); Slafractonia leguminicola [Wickwire 1990]

Temperature optimum:
- 37 °C (assay at); Slafractonia leguminicola [Wickwire 1990]

Names used:
- FAP2; Schizosaccharomyces pombe [Yoshida 2004]

References:
[Yoshida 2004] Yoshida, N.; Akazawa, S.I.; Katsuragi, T.; Tani, Y. Characterization of two fructosyl-amino acid oxidase homologs of Schizosaccharomyces pombe (2004), J. Biosci. Bioeng., 97, 278-280.
[Wickwire 1990] Wickwire, B.M.; Wagner, C.; Broquist, H.P. Pipecolic acid biosynthesis in Rhizoctonia leguminicola. II. Saccharopine oxidase: a unique flavin enzyme involved in pipecolic acid biosynthesis (1990), J. Biol. Chem., 265, 14748-14753.